penilactone D (cpd39712) in ModelSEED biochemistry

formula C16H14O8, charge -2; SMILES CC(=O)c1cc(C)c(O)c(CC2=C([O-])[C@H](CC(=O)[O-])OC2=O)c1O; InChIKey UUIXAUNVUMHZTJ-NSHDSACASA-L

ChEBI 188934

Formed in:
- o-quinone methide + (S)-5-carboxymethyl-tetronate <=> penilactone D (rxn56857)
Consumed in:
- H+ + o-quinone methide + penilactone D => penilactone B (rxn56856)